A mathematical model

Component Main
  values: v = 0, w = 0, alpha = -0.08, gamma = 3, epsilon = 0.005
  I = {-80 if t >= 0 and t <= 0.5; otherwise 0}
  d(v)/dt = 1 * (v * (v - alpha) * (1 - v) - w + I)
  d(w)/dt = 1 * epsilon * (v - gamma * w)

This is The FitzHugh-Nagumo Simplified Cardiac Myocyte Model (CellML model, repository ModelEngineering/ExplorerSB).

Publication: PMID 8796189

This version of the model has been curated by Penny Noble using COR and is also known to read in to JSim and PCEnv. There is also a PCEnv session file associated with this model.
Often it is not necessary to model the ionic currents of a cell with the accuracy and complexity inherent in the biophysically based models. With a view to investigating phenomena on a larger spatial and temporal scale, several ionic current models have been developed that do not seek to model subcellular processes but only to provide an action potential at a minimal computational cost.
The FitzHugh-Nagumo model (1961) is based on the cubic excitation model (see The Polynomial Model, 1975), but it also includes a recovery variable so both depolarisation and repolarisation can be modelled. In 1994, Rogers and McCulloch modified the original model to generate a more realistic action potential. The velocity of the upstroke was increased and the large hyperpolarisation at the end of the recovery phase was removed. The model parameters were also updated. In 1996, this form of the already modified FitzHugh_Nagumo model was further updated by Aliev and Panfilov. They altered the equation which modelled the change of the recovery variable to provide a more realistic restitution period and to allow for reentrant phenomena.
The complete original paper references are cited below:
Impulses and physiological states in theoretical models of nerve membrane, FitzHugh, R.A., 1961, Biophys. J. , 1, 445-466.
An active pulse transmission line simulating nerve axon, Nagumo, J., Animoto, S., Yoshizawa, S., 1962, Proc. Inst. Radio Engineers, 50, 2061-2070.
A collocation-Galerkin finite element model of cardiac action potential propagation, Rogers, J.M., McCulloch, A.D., 1994a, IEEE Trans. Biomed. Eng. , 41, 743-757.
A simple two-variable model of cardiac excitation, Aliev, R.R. and Panfilov, A.V., 1996, Chaos, Solitons and Fractals , 7, 293-301. PubMed ID: 8796189
The raw CellML description of the simplified cardiac myocyte models can be downloaded in various formats as described in . For an example of a more complete documentation for an electrophysiological model, see The Hodgkin-Huxley Squid Axon Model, 1952.